Enzyme: HASPIN
Organism: Homo sapiens
Modification: phosphorylation
Protein name: Serine/threonine-protein kinase haspin

Substrates and sites (the sources may list a subunit or partner of the modifying enzyme):
- H3C3: Thr4 [PhosphoSite]